hsa-miR-544a
Homo sapiens, miRTarBase

Content: experimentally tested microRNA to target interactions; genes are those of the organism named

Repressed targets with strong evidence (6):
- BCL6 (BCL6 transcription repressor): Luciferase reporter assay, qRT-PCR, Western blot (site AAAGAACAAAAAAATCTGCAGAAG, ACCGAACAACCCCCTCGTACTCCG); PMID 27186677
- BMI1 (BMI1 proto-oncogene, polycomb ring finger): Luciferase reporter assay, Microarray, qRT-PCR, Western blot (site ugaaaaGCACAAUGUGCAGAAg); PMID 23105110
- CDH1 (cadherin 1): Luciferase reporter assay, qRT-PCR, Western blot (site AUAGGAGUUCUCUGAUGCAGAAA); Immunofluorescence, Luciferase reporter assay, qRT-PCR, Western blot (site 5'caugugcugggaaaUGCAGAAA3', 5'uaggaguucucugaUGCAGAAA3'); PMID 24940073, 26264654
- E2F5 (E2F transcription factor 5): Luciferase reporter assay, Western blotting, qRT-PCR, Flow cytometry (site CCAAUGCCUGUACAUUAACAAGA); PMID 31579422
- HOXA10 (homeobox A10): Luciferase reporter assay, Western blot (site GGUCAAACCUGUAGAUGCAGAAA, AAUUUACGCCUUAAUCTCACAUU); PMID 27165435
- STAT3 (signal transducer and activator of transcription 3): Luciferase reporter assay, qRT-PCR, Western blot (site CTGAGAACGGAAGCTGCAGAAA, CTGAGAAAGGCCGCGTACTCCA); PMID 27186677

Weak evidence from HITS-CLIP, PMID 19536157 (12):
AGPAT4 ASTN2 CDH5 DCC DGAT1 EPB41 IFT74 MCM8 NEUROD1 SPTLC3 TXNDC12 ZBTB8B

Weak evidence from HITS-CLIP, PMID 23313552 (8):
- FAM241A (family with sequence similarity 241 member A)
- GPR137C (G protein-coupled receptor 137C)
- IGF1R (insulin like growth factor 1 receptor)
- NR3C1 (nuclear receptor subfamily 3 group C member 1)
- SOD2 (superoxide dismutase 2)
- STX16 (syntaxin 16)
- TMEM127 (transmembrane protein 127)
- WDR35 (WD repeat domain 35)

Weak evidence from HITS-CLIP, PMID 23706177 (1):
- GSTO2 (glutathione S-transferase omega 2)

Weak evidence from HITS-CLIP, PMID 23824327 (34):
- SMARCC1 (SWI/SNF related BAF chromatin remodeling complex subunit C1)
- ZWILCH (zwilch kinetochore protein)
- GPR45 (G protein-coupled receptor 45)
- NKX2-3 (NK2 homeobox 3)
- LEMD2 (LEM domain nuclear envelope protein 2)
- KDELR1 (KDEL endoplasmic reticulum protein retention receptor 1)
- RFX3 (regulatory factor X3)
- SERPINA4 (serpin family A member 4)
- ARL5B (ARF like GTPase 5B)
- DLGAP2 (DLG associated protein 2)
- MAP3K2 (mitogen-activated protein kinase kinase kinase 2)
- MAP3K9 (mitogen-activated protein kinase kinase kinase 9)
- MON1B (MON1 vesicular trafficking associated B)
- C1orf56 (chromosome 1 open reading frame 56)
- ALDOA (aldolase, fructose-bisphosphate A)
- LPL (lipoprotein lipase)
- SPOP (speckle type BTB/POZ protein)
- COL19A1 (collagen type XIX alpha 1 chain)
- LMBRD2 (LMBR1 domain containing 2)
- AMER1 (APC membrane recruitment protein 1)
- ERI1 (exoribonuclease 1)
- UBN1 (ubinuclein 1)
- PPM1L (protein phosphatase, Mg2+/Mn2+ dependent 1L)
- SVEP1 (sushi, von Willebrand factor type A, EGF and pentraxin domain containing 1)
- KLK2 (kallikrein related peptidase 2)
- SLC6A4 (solute carrier family 6 member 4)
- BCL11B (BCL11 transcription factor B)
- PDGFRA (platelet derived growth factor receptor alpha)
- CYB5R3 (cytochrome b5 reductase 3)
- NGRN (neugrin, neurite outgrowth associated)
- MRS2 (magnesium transporter MRS2)
- MSH5 (mutS homolog 5)
- HNRNPC (heterogeneous nuclear ribonucleoprotein C)
- DIO2 (iodothyronine deiodinase 2)

Weak evidence from HITS-CLIP, PMID 24374217 (53):
- DUSP26 (dual specificity phosphatase 26)
- DNAJC3 (DnaJ heat shock protein family (Hsp40) member C3)
- DSTYK (dual serine/threonine and tyrosine protein kinase)
- DSP (desmoplakin)
- STXBP1 (syntaxin binding protein 1)
- CAPN3 (calpain 3)
- DNAJB9 (DnaJ heat shock protein family (Hsp40) member B9)
- CC2D2A (coiled-coil and C2 domain containing 2A)
- XAB2 (XPA binding protein 2)
- MTSS2 (MTSS I-BAR domain containing 2)
- CCSER1 (coiled-coil serine rich protein 1)
- SMAD7 (SMAD family member 7)
- FADS1 (fatty acid desaturase 1)
- CLTC (clathrin heavy chain)
- SKIC3 (SKI3 subunit of superkiller complex)
- RPS6 (ribosomal protein S6)
- ADGRG1 (adhesion G protein-coupled receptor G1)
- ADM (adrenomedullin)
- ZNF33A (zinc finger protein 33A)
- FBXL16 (F-box and leucine rich repeat protein 16)
- RLIM (ring finger protein, LIM domain interacting)
- GOLGB1 (golgin B1)
- HERC2 (HECT and RLD domain containing E3 ubiquitin protein ligase 2)
- ASAP1 (ArfGAP with SH3 domain, ankyrin repeat and PH domain 1)
- ZBTB17 (zinc finger and BTB domain containing 17)
- YWHAG (tyrosine 3-monooxygenase/tryptophan 5-monooxygenase activation protein gamma)
- VAT1 (vesicle amine transport 1)
- PIK3C2A (phosphatidylinositol-4-phosphate 3-kinase catalytic subunit type 2 alpha)
- CHD7 (chromodomain helicase DNA binding protein 7)
- DYNC1H1 (dynein cytoplasmic 1 heavy chain 1)
- ACTB (actin beta)
- FNDC3A (fibronectin type III domain containing 3A)
- NCOA2 (nuclear receptor coactivator 2)
- CPE (carboxypeptidase E)
- RAB14 (RAB14, member RAS oncogene family)
- RAD50 (RAD50 double strand break repair protein)
- IQGAP1 (IQ motif containing GTPase activating protein 1)
- INS (insulin)
- ZNF483 (zinc finger protein 483)
- MMP2 (matrix metallopeptidase 2)
- UBQLN1 (ubiquilin 1)
- INTS3 (integrator complex subunit 3)
- GEM (GTP binding protein overexpressed in skeletal muscle)
- PCDHAC2 (protocadherin alpha subfamily C, 2)
- ATP6V1B2 (ATPase H+ transporting V1 subunit B2)
- RAB21 (RAB21, member RAS oncogene family)
- SYT5 (synaptotagmin 5)
- SCD (stearoyl-CoA desaturase)
- BRD4 (bromodomain containing 4)
- ACACB (acetyl-CoA carboxylase beta)
- TMOD1 (tropomodulin 1)
- TPT1 (tumor protein, translationally-controlled 1)
- ZCCHC14 (zinc finger CCHC-type containing 14)

Weak evidence from HITS-CLIP, PMID 28735896 (3):
NCKAP1, PRDM11, ARHGAP31

Weak evidence from PAR-CLIP, PMID 20371350 (5):
- DCAF8 (DDB1 and CUL4 associated factor 8)
- ERCC8 (ERCC excision repair 8, CSA ubiquitin ligase complex subunit)
- GPBP1L1 (GC-rich promoter binding protein 1 like 1)
- POLDIP2 (DNA polymerase delta interacting protein 2)
- SF1 (splicing factor 1)

Weak evidence from PAR-CLIP, PMID 21572407 (5):
RAB1A, ASXL2, EIF1AX, HOXA13, TXLNG

Weak evidence from PAR-CLIP, PMID 22012620 (3):
HIC2, SYNGR1, PPIC

Weak evidence from PAR-CLIP, PMID 22100165 (3):
- HMGN2 (high mobility group nucleosomal binding domain 2)
- SLC7A14 (solute carrier family 7 member 14)
- TRMT5 (tRNA methyltransferase 5)

Weak evidence from PAR-CLIP, PMID 23446348 (2):
- SMARCE1 (SWI/SNF related BAF chromatin remodeling complex subunit E1)
- ZNF180 (zinc finger protein 180)

Weak evidence from PAR-CLIP, PMID 23592263 (6):
- ARAP2 (ArfGAP with RhoGAP domain, ankyrin repeat and PH domain 2)
- ELL2 (elongation factor for RNA polymerase II 2)
- H2BC12 (H2B clustered histone 12)
- PDPR (pyruvate dehydrogenase phosphatase regulatory subunit)
- TMEM170A (transmembrane protein 170A)
- TNFAIP1 (TNF alpha induced protein 1)

Weak evidence from PAR-CLIP, PMID 24398324 (1):
TSLIG3A

Weak evidence from PAR-CLIP, PMID 26701625 (3):
GPATCH3, RUSF1, SZRD1

Weak evidence from PAR-CLIP, PMID 27292025 (7):
- POTEG (POTE ankyrin domain family member G)
- SLC28A1 (solute carrier family 28 member 1)
- RPL41 (ribosomal protein L41)
- ATOH8 (atonal bHLH transcription factor 8)
- SURF2 (surfeit 2)
- RPL13A (ribosomal protein L13a)
- POTEM (POTE ankyrin domain family member M)
